Pathway figure: Candidate genes involved in the biosynthetic pathway from daidzein to CMS
Paper: Comprehensive RNA sequencing and co-expression network analysis to complete the biosynthetic pathway of coumestrol, a phytoestrogen. Jungmin Ha, et al. Sci Rep. 2019;9:1934. PMC6374408, F5

Caption: Candidate genes involved in the biosynthetic pathway from daidzein to CMS. The lists of genes in the blue boxes indicate the candidate genes involved in the pathways of CMS biosynthesis. The blue box at the top includes Glyma.01G135200, AT4G31940.1, cytochrome P450, family 82, subfamily C, polypeptide 4; Glyma.02G307300, AT1G59960.1, NAD(P)-linked oxidoreductase superfamily protein; Glyma.09G269500, AT2G45400.1, NAD(P)-binding Rossmann-fold superfamily protein; Glyma.11G070500, AT4G39230.1, NmrA-like negative transcriptional regulator family protein; Glyma.13G285300, AT4G31940.1, cytochrome P450, family 82, subfamily C, polypeptide 4; Glyma.18G220600, AT2G45400.1, NAD(P)-binding Rossmann-fold superfamily protein; and Glyma.18G285800, AT1G59960.1, NAD(P)-linked oxidoreductase superfamily protein. The blue box on the bottom left includes Glyma.02G005600, AT3G23250.1, myb domain protein 15; and Glyma.17G030400, AT1G24020.1, MLP-like protein 423. The blue box on the bottom right includes Glyma.02G134000, AT3G48700.1, carboxyesterase 13; Glyma.03G147700, AT5G42500.1, disease resistance–responsive (dirigent-like protein) family protein; Glyma.11G004200, AT1G47480.1, alpha/beta-Hydrolases superfamily protein; Glyma.13G284900, AT3G20660.1, organic cation/carnitine transporter4; and Glyma.19G030500, AT5G39090.1, HXXXD-type acyl-transferase family protein.
